Class: enzyme

Ligands:
- Approved drug: voxelotor (inhibitor, inhibition; pIC50 5.1; human; PMID 28337324)
- compound 3 [PMID: 18255300] (inhibitor, inhibition; pKi 8.4; human; PMID 18255300)
- compound 51 [Crosignani et al., 2011] (inhibitor, inhibition; pIC50 6.7; human; PMID 24900284)
- noscapine (inhibitor, inhibition)
- sulfaphenazole (inhibitor, inhibition; pKi 6.5; human; PMID 3355588, 8613937)

Target: CYP2C9
Family: CYP2 family: drug metabolising subset
Genes: human CYP2C9